SynGO synapse annotation of Grm4
GO-CAM causal activity model. Organism: Mus musculus.
Rationale: An antibody specific for the C-terminal end of mGluR4 was raised and was shown to be specific (see Fig. 2A showing lack of signal in mGluR4 -/- mice and 2B showing signal only in COS cells expressing mGluR4). Immunogold and immunoperoxidase treatment of various brain sections were then images using electron microscopy indicated that mGluR4 was present in the membrane of the presynapse in cerebellum (Fig. 4), striatum (Fig. 5), ventral palladium (VP) (Fig. 6), SNr(Fig. 7), CA1 (Fig. 8 and 9), and DG (Fig. 10). The authors observed differences in synapse formation with cerebellar cortex forming Type I (asymmetical), striatum and VP forming Type II (symmetric) and hippocampal and SNr forming both. 20/11/2017 Pim - Based on the known transmembrane topology of the protein, the "integral component of ... membrane" term was chosen.. Experimental description: Materials & Methods: Several brain areas from rat (two adult Sprague^Dawley) and mouse (two adult mGluR4+/+ and two adult mGluR4-/-).
Gene products: Grm4

Annotated activities:
1. activity of Grm4 [electron microscopy, immunodetection assay: PMID 11906782]
   occurs in: presynaptic active zone membrane (part of glutamatergic synapse (part of striatum)) [PMID 11906782]

2. activity of Grm4 [electron microscopy, immunodetection assay: PMID 11906782]
   occurs in: presynaptic active zone membrane (part of glutamatergic synapse (part of hippocampal formation)) [PMID 11906782]

3. activity of Grm4 [electron microscopy, immunodetection assay: PMID 11906782]
   occurs in: presynaptic active zone membrane (part of glutamatergic synapse (part of cerebellum)) [PMID 11906782]